Organism: Gordonia bronchialis (strain ATCC 25592 / DSM 43247 / BCRC 13721 / JCM 3198 / KCTC 3076 / NBRC 16047 / NCTC 10667) (Rhodococcus bronchialis)

Member: Proteasome-associated ATPase, gene arc (Gbro_2458), UniProt D0LDS6
  Function: ATPase which is responsible for recognizing, binding, unfolding and translocation of pupylated proteins into the bacterial 20S proteasome core particle. May be essential for opening the gate of the 20S proteasome via an interaction with its C-terminus, thereby allowing substrate entry and access to the site of proteolysis. Thus, the C-termini of the proteasomal ATPase may function like a 'key in a lock' to induce gate opening and therefore regulate proteolysis.
  Evidence for the pathway: by sequence model
Member: Pup--protein ligase, gene pafA (Gbro_2465), UniProt D0LDT3, EC 6.3.1.19
  ATP + [prokaryotic ubiquitin-like protein]-L-glutamate + [protein]-L-lysine = ADP + phosphate + N(6)-([prokaryotic ubiquitin-like protein]-gamma-L-glutamyl)-[protein]-L-lysine.
  Function: Catalyzes the covalent attachment of the prokaryotic ubiquitin-like protein modifier Pup to the proteasomal substrate proteins, thereby targeting them for proteasomal degradation. This tagging system is termed pupylation. The ligation reaction involves the side-chain carboxylate of the C-terminal glutamate of Pup and the side-chain amino group of a substrate lysine.
  Evidence for the pathway: by sequence model
Member: Proteasome subunit alpha, gene prcA (Gbro_2464), UniProt D0LDT2
  Regulation: The formation of the proteasomal ATPase ARC-20S proteasome complex, likely via the docking of the C-termini of ARC into the intersubunit pockets in the alpha-rings, may trigger opening of the gate for substrate entry. Interconversion between the open-gate and close-gate conformations leads to a dynamic regulation of the 20S proteasome proteolysis activity.
  Location: Cytoplasm
  Function: Component of the proteasome core, a large protease complex with broad specificity involved in protein degradation.
  Evidence for the pathway: by sequence model
Member: Proteasome subunit beta, gene prcB (Gbro_2463), UniProt D0LDT1, EC 3.4.25.1
  Cleavage of peptide bonds with very broad specificity.
  Regulation: The formation of the proteasomal ATPase ARC-20S proteasome complex, likely via the docking of the C-termini of ARC into the intersubunit pockets in the alpha-rings, may trigger opening of the gate for substrate entry. Interconversion between the open-gate and close-gate conformations leads to a dynamic regulation of the 20S proteasome proteolysis activity.
  Location: Cytoplasm
  Function: Component of the proteasome core, a large protease complex with broad specificity involved in protein degradation.
  Evidence for the pathway: by sequence model

Pathway: proteasomal Pup-dependent pathway (protein degradation) in Gordonia bronchialis (strain ATCC 25592 / DSM 43247 / BCRC 13721 / JCM 3198 / KCTC 3076 / NBRC 16047 / NCTC 10667) (Rhodococcus bronchialis).
